Pathway: (R)-pantothenate biosynthesis
Organism: Tropheryma whipplei (strain TW08/27) (Whipple's bacillus)

Class: Cofactor biosynthesis

Sub-pathway: (R)-pantoate from 3-methyl-2-oxobutanoate
Step 1 of 2: 3-methyl-2-oxobutanoate hydroxymethyltransferase, gene panB (TW510), UniProt Q83HM1, EC 2.1.2.11
  (6R)-5,10-methylene-5,6,7,8-tetrahydrofolate + 3-methyl-2-oxobutanoate + H2O = 2-dehydropantoate + (6S)-5,6,7,8-tetrahydrofolate [RHEA:11824]
  Cofactors: Mg(2+)
  Location: Cytoplasm
  Evidence for the pathway: by sequence model

Sub-pathway: (R)-pantothenate from (R)-pantoate and beta-alanine
Step 1 of 1: Pantothenate synthetase, gene panC (TW073), UniProt Q83ID9, EC 6.3.2.1
  (R)-pantoate + beta-alanine + ATP = (R)-pantothenate + AMP + diphosphate + H(+) [RHEA:10912]
  Location: Cytoplasm
  Evidence for the pathway: by sequence model
